A compound

Properties
* Formula: C15H18ClN3O
* Exact mass: 291.1138
* Mol weight: 291.7759

Classification
* Pesticides > Pesticides > Fungicides > Conazole fungicides

This compound is Uniconazole P.
KEGG compound C18494

Cross-references
* CAS: 83657-17-4
* PubChem: 124489168
* ChEBI: 81785
* PDB-CCD: UCZ[PDBj]
